ModelSEED biochemistry: EC 4.1.2 (part 2 of 2)

128 reactions.

rxn00548 | D-fructose-6-phosphate D-erythrose-4-phosphate-lyase (adding phosphate; acetyl-phosphate-forming) | Phosphate + D-fructose-6-phosphate => H2O + Acetylphosphate + D-Erythrose4-phosphate | EC 4.1.2.22; dG'0 -10.2 +/- 0.5 kcal/mol (eQuilibrator); KEGG R00761; also called D-Fructose-6-phosphate D-erythrose-4-phosphate-lyase; D-fructose-6-phosphate D-erythrose-4-phosphate-lyase (adding phosphate; acetyl-phosphate-forming)
rxn01187 | D-Xylulose 5-phosphate D-glyceraldehyde-3-phosphate-lyase (adding phosphate; acetyl-phosphate-forming) | Phosphate + D-Xylulose5-phosphate => H2O + Glyceraldehyde3-phosphate + Acetylphosphate | EC 4.1.2.22, 4.1.2.9; dG'0 -12.5 +/- 0.4 kcal/mol (eQuilibrator); KEGG R01621; MetaCyc PHOSPHOKETOLASE-RXN; BiGG XPK; Rhea 10468, 10469, 10470, 10471; also called D-Xylulose 5-phosphate D-glyceraldehyde-3-phosphate-lyase; D-Xylulose 5-phosphate D-glyceraldehyde-3-phosphate-lyase (adding phosphate; acetyl-phosphate-forming); D-xylulose-5-phosphate D-glyceraldehyde-3-phosphate-lyase (adding phosphate, acetyl-phosphate-forming)
rxn15060 | D-fructose-6-phosphate D-erythrose-4-phosphate-lyase (adding phosphate; acetyl-phosphate-forming) | Phosphate + beta-D-Fructose 6-phosphate => H2O + Acetylphosphate + D-Erythrose4-phosphate | EC 4.1.2.22; dG'0 -11.5 +/- 0.6 kcal/mol (eQuilibrator); KEGG R00761; MetaCyc FRUCTOSE-6-PHOSPHATE-PHOSPHOKETOLASE-RXN; also called D-fructose-6-phosphate D-erythrose-4-phosphate-lyase (adding phosphate, acetyl-phosphate-forming); D-fructose-6-phosphate D-erythrose-4-phosphate-lyase (adding phosphate; acetyl-phosphate-forming); D-fructose-6-phosphate D-erythrose-4-phosphate-lyase (phosphate-acetylating)
rxn01151 | 3-deoxy-D-manno-octulosonate D-arabinose-lyase (pyruvate-forming) | KDO <=> Pyruvate + D-Arabinose | EC 4.1.2.23; dG'0 4.0 +/- 0.6 kcal/mol (eQuilibrator); KEGG R01576; MetaCyc 4.1.2.23-RXN; Rhea 23340, 23341, 23342, 23343; also called 3-Deoxy-D-manno-octulosonate D-arabinose-lyase
rxn18928 | 3-deoxy-D-manno-octulosonate D-arabinose-lyase (pyruvate-forming) | KDO <=> Pyruvate + D-ARABINOSE | EC 4.1.2.23; dG'0 2.7 +/- 0.3 kcal/mol (eQuilibrator); MetaCyc 4.1.2.23-RXN; also called 2-keto-3-deoxyoctonate aldolase; 2-keto-3-deoxyoctonic aldolase; 3-deoxy-D-manno-octulosonate D-arabinose-lyase; 3-deoxy-D-manno-octulosonate aldolase
rxn33739 | 3-deoxy-D-manno-octulosonate D-arabinose-lyase (pyruvate-forming) | KDO <=> Pyruvate + D-Arabinose | EC 4.1.2.23; dG'0 4.0 +/- 0.6 kcal/mol (eQuilibrator); KEGG R01576; MetaCyc 4.1.2.23-RXN; Rhea 23340, 23341, 23342, 23343; also called 3-Deoxy-D-manno-octulosonate D-arabinose-lyase; obsolete duplicate of rxn01151
rxn02399 | N,N-Dimethylaniline-N-oxide formaldehyde-lyase | N,N-Dimethylaniline N-oxide => Formaldehyde + N-Methylaniline | EC 4.1.2.24; KEGG R03345; MetaCyc DIMETHYLANILINE-N-OXIDE-ALDOLASE-RXN; Rhea 19321, 19322, 19323, 19324; also called N,N-dimethylaniline-N-oxide formaldehyde-lyase (N-methylaniline-forming); dimethylaniline-N-oxide aldolase; microsomal N-oxide dealkylase; microsomal oxidase II
rxn02504 | 2-amino-4-hydroxy-6-(D-erythro-1,2,3-trihydroxypropyl)-7,8-dihydropteridine glycolaldehyde-lyase | Dihydroneopterin <=> Glycolaldehyde + 6-hydroxymethyl dihydropterin | EC 4.1.2.25; KEGG R03504; MetaCyc H2NEOPTERINALDOL-RXN; BiGG DHNPA, DHNPAm; Rhea 10540, 10541, 10542, 10543; also called 2-Amino-4-hydroxy-6-(D-erythro-1,2,3-trihydroxypropyl)-7,8-; 2-amino-4-hydroxy-6-(D-erythro-1,2,3-trihydroxypropyl)-7,8-dihydropteridine glycolaldehyde-lyase (2-amino-4-hydroxy-6-hydroxymethyl-7,8-dihydropteridine-forming); dihydroneopterin aldolase; dihydroneopterinaldolase
rxn21163 | RXN-10857.c | 7,8-dihydromonapterin <=> Glycolaldehyde + 6-hydroxymethyl dihydropterin | EC 4.1.2.25; MetaCyc RXN-10857
rxn30368 | dihydroneopterin aldolase | Dihydroneopterin <=> Glycolaldehyde + 6-hydroxymethyl dihydropterin | EC 4.1.2.25; KEGG R03504; MetaCyc H2NEOPTERINALDOL-RXN; BiGG DHNPA, DHNPAm; Rhea 10540, 10541, 10542, 10543; also called 2-Amino-4-hydroxy-6-(D-erythro-1,2,3-trihydroxypropyl)-7,8-; 2-amino-4-hydroxy-6-(D-erythro-1,2,3-trihydroxypropyl)-7,8-dihydropteridine glycolaldehyde-lyase; 2-amino-4-hydroxy-6-(D-erythro-1,2,3-trihydroxypropyl)-7,8-dihydropteridine glycolaldehyde-lyase (2-amino-4-hydroxy-6-hydroxymethyl-7,8-dihydropteridine-forming); dihydroneopterinaldolase; obsolete duplicate of rxn02504
rxn33971 | Dihydroneoptrerin Aldolase | 7,8-Duhydro-D-neopterin <=> 6-hydroxymethyl dihydropterin + Glycerose | EC 4.1.2.25; not balanced as written (CPDFORMERROR)
rxn01295 | L-threo-3-Phenylserine benzaldehyde-lyase (glycine-forming) | L-threo-3-Phenylserine <=> Glycine + Benzaldehyde | EC 4.1.2.26; dG'0 -0.2 +/- 0.5 kcal/mol (eQuilibrator); KEGG R01766; also called L-threo-3-Phenylserine benzaldehyde-lyase
rxn20540 | phenylserine aldolase | (2S,3S)-2-amino-3-hydroxy-3-phenylpropanoate <=> Glycine + Benzaldehyde | EC 4.1.2.26; dG'0 -0.2 +/- 0.5 kcal/mol (eQuilibrator); MetaCyc PHENYLSERINE-ALDOLASE-RXN; Rhea 21712, 21713, 21714, 21715; also called L-threo-3-phenylserine benzaldehyde-lyase; L-threo-3-phenylserine benzaldehyde-lyase (glycine-forming)
rxn01783 | Sphinganine-1-phosphate pamlmitaldehyde-lyase | Sphinganine 1-phosphate <=> Phosphoethanolamine + Hexadecanal | EC 4.1.2.27; dG'0 1.1 +/- 0.4 kcal/mol (eQuilibrator); KEGG R02464; MetaCyc SPHINGANINE-1-PHOSPHATE-ALDOLASE-RXN; BiGG SPHPL; Rhea 18593, 18594, 18595, 18596; also called Sphinganine-1-phosphate aldolase; dihydrosphingosine 1-phosphate aldolase; sphinganine phosphate lyase; sphinganine-1-phosphate aldolase
rxn04374 | pyridoxal-dependent decarboxylase family protein | 2 H+ + Sphingosine 1-phosphate <=> Phosphoethanolamine + Hexadecanal | EC 4.1.2.27; dG'0 -1.0 +/- 0.7 kcal/mol (eQuilibrator); also called sphinganine-1-phosphate palmitaldehyde-lyase; not balanced as written (CI:-2)
rxn31869 | sphingosine-1-phosphate palmitaldehyde-lyase | Sphingosine 1-phosphate <=> Phosphoethanolamine + 2-trans-Hexadecenal | EC 4.1.2.27; dG'0 1.1 +/- 0.4 kcal/mol (eQuilibrator); KEGG R06516; MetaCyc RXN3DJ-11230; Rhea 33507, 33508, 33509, 33510
rxn32683 | Sphinganine-1-phosphate aldolase | Sphinganine 1-phosphate <=> Phosphoethanolamine + Hexadecanal | EC 4.1.2.27; dG'0 1.1 +/- 0.4 kcal/mol (eQuilibrator); KEGG R02464; MetaCyc SPHINGANINE-1-PHOSPHATE-ALDOLASE-RXN; BiGG SPHPL; Rhea 18593, 18594, 18595, 18596; also called Sphinganine-1-phosphate pamlmitaldehyde-lyase; dihydrosphingosine 1-phosphate aldolase; sphinganine phosphate lyase; sphinganine-1-phosphate alkanal-lyase; obsolete duplicate of rxn01783
rxn45556 | unnamed reaction | phytosphingosine-1-P <=> Phosphoethanolamine + 2-hydroxyhexadecanal | EC 4.1.2.27; dG'0 1.1 +/- 0.4 kcal/mol (eQuilibrator); MetaCyc RXN-13729; Rhea 55208, 55209, 55210, 55211
rxn01306 | 2-dehydro-3-deoxy-D-pentonate glycolaldehyde-lyase (pyruvate-forming) | 2-Dehydro-3-deoxy-D-pentonate <=> Pyruvate + Glycolaldehyde | EC 4.1.2.28; dG'0 4.7 +/- 0.0 kcal/mol (openTECR); KEGG R01782; MetaCyc 4.1.2.28-RXN; Rhea 20609, 20610, 20611, 20612; also called 2-Dehydro-3-deoxy-D-pentanoate glycoaldehyde-lyase; 2-dehydro-3-deoxy-D-pentonate aldolase; 2-dehydro-3-deoxy-D-pentonate glycolaldehyde-lyase; 2-keto-3-deoxy-D-pentonate aldolase
rxn01176 | 2-Deoxy-5-keto-D-gluconic acid 6-phosphate Dihydroxyacetone phosphate-lyase | DKHP <=> Glycerone-phosphate + 3-Oxopropanoate | EC 4.1.2.29; dG'0 2.6 +/- 1.3 kcal/mol (Group contribution); KEGG R05378; MetaCyc 4.1.2.29-RXN; BiGG D5KGPA, R05378; Rhea 13177, 13178, 13179, 13180; also called 2-Deoxy-5-keto-D-gluconic acid 6-phosphate Dihydroxyacetone; 5-Dehydro-2-deoxy-D-glyconate-6-phosphate; 5-dehydro-2-deoxy-D-gluconate-6-phosphate malonate-semialdehyde-lyase; 5-dehydro-2-deoxy-D-gluconate-6-phosphate malonate-semialdehyde-lyase (glycerone-phosphate-forming)
rxn01341 | 17alpha-Hydroxyprogesterone acetaldehyde-lyase | 17alpha-Hydroxyprogesterone <=> Acetaldehyde + Androstenedione | EC 4.1.2.30; dG'0 -1.0 +/- 0.5 kcal/mol (eQuilibrator); KEGG R01841; MetaCyc 4.1.2.30-RXN; also called 17alpha-hydroxyprogesterone acetaldehyde-lyase (4-androstene-3,17-dione-forming); 17alpha-hydroxyprogesterone aldolase; C-17/C-20 lyase
rxn02443 | 3beta-Hydroxyandrost-5-en-17-one acetaldehyde-lyase | NADPH + O2 + 17alpha-Hydroxypregnenolone => H2O + NADP + Acetate + DHA | EC 4.1.2.30; KEGG R03403
rxn12159 | 17alpha-Hydroxypregnenolone acetaldehyde-lyase | 17alpha-Hydroxypregnenolone <=> Acetaldehyde + DHA | EC 4.1.2.30; dG'0 -0.8 +/- 0.6 kcal/mol (eQuilibrator); KEGG R08516
rxn26972 | RXN66-341.c | 2 NADPH + O2 + 2 H+ + 17alpha-Hydroxypregnenolone => 2 H2O + 2 NADP + Acetaldehyde + DHA | EC 4.1.2.30; MetaCyc RXN66-341
rxn01818 | Trimethylamine-N-oxide formaldehyde-lyase | H+ + (CH3)3NO => Formaldehyde + (CH3)2NH | EC 4.1.2.32; KEGG R02512; MetaCyc TRIMETHYLAMINE-OXIDE-ALDOLASE-RXN; Rhea 20217, 20218, 20219, 20220; also called trimethylamine N-oxide aldolase; trimethylamine N-oxide demethylase; trimethylamine N-oxide formaldehyde-lyase; trimethylamine-N-oxide formaldehyde-lyase (dimethylamine-forming)
rxn02643 | (24R,24'R)-Fucosterol-epoxide acetaldehyde-lyase | (24R,28R)-Fucosterol epoxide <=> Acetaldehyde + Desmosterol | EC 4.1.2.33; KEGG R03723; MetaCyc FUCOSTEROL-EPOXIDE-LYASE-RXN; Rhea 10884, 10885, 10886, 10887; also called (24R,24'R)-fucosterol-epoxide acetaldehyde-lyase (desmosterol-forming); (24R,24(1)R)-fucosterol-epoxide acetaldehyde-lyase (desmosterol-forming); fucosterol-epoxide lyase
rxn02481 | (3E)-4-(2-Carboxyphenyl)-2-oxobut-3-enoate 2-carboxybenzaldehyde-lyase | H2O + trans-2'-Carboxybenzalpyruvate <=> Pyruvate + o-Formylbenzoic acid | EC 4.1.2.34; dG'0 2.5 +/- 0.5 kcal/mol (eQuilibrator); KEGG R03465; MetaCyc 4.1.2.34-RXN; also called (3E)-4-(2-Carboxyphenyl)-2-oxobut-3-enoate; (3Z)-4-(2-carboxyphenyl)-2-oxobut-3-enoate 2-formylbenzoate-lyase; (3Z)-4-(2-carboxyphenyl)-2-oxobut-3-enoate 2-formylbenzoate-lyase (pyruvate-forming); 2'-carboxybenzalpyruvate aldolase
rxn07527 | (3Z)-4-(2-carboxyphenyl)-2-oxobut-3-enoate 2-formylbenzoate-lyase (pyruvate-forming) | H2O + cis-2'-Carboxybenzalpyruvate <=> Pyruvate + o-Formylbenzoic acid | EC 4.1.2.34; dG'0 2.5 +/- 0.5 kcal/mol (eQuilibrator); KEGG R07713; Rhea 16453, 16454, 16455, 16456; also called (pyruvate-forming)
rxn00030 | 4-hydroxy-3-hexanone propanal-lyase (propanal-forming) | 2 Propanal <=> Propioin | EC 4.1.2.35; dG'0 -3.0 +/- 0.3 kcal/mol (eQuilibrator); KEGG R00038; MetaCyc PROPIOIN-SYNTHASE-RXN; Rhea 11100, 11101, 11102, 11103; also called 4-Hydroxy-3-hexanone propanal-lyase; 4-hydroxy-3-hexanone aldolase; 4-hydroxy-3-hexanone propanal-lyase; propioin synthase
rxn00542 | (S)-lactate acetaldehyde-lyase (formate-forming) | L-Lactate <=> Formate + Acetaldehyde | EC 4.1.2.36; dG'0 6.0 +/- 0.5 kcal/mol (eQuilibrator); KEGG R00753; MetaCyc LACTATE-ALDOLASE-RXN; Rhea 17909, 17910, 17911, 17912; also called (S)-Lactate acetaldehyde-lyase; (S)-lactate acetaldehyde-lyase; lactate aldolase; lactate synthase
rxn28490 | RXN-9675.c | 2-Hydroxy-2-methylbutyronitriles <=> HCN + MEK | EC 4.1.2.37
rxn00021 | 2-hydroxy-1,2-diphenylethanone benzaldehyde-lyase (benzaldehyde-forming) | Benzoin <=> 2 Benzaldehyde | EC 4.1.2.38; dG'0 2.3 +/- 0.5 kcal/mol (eQuilibrator); KEGG R00027; Rhea 21460, 21461, 21462, 21463; also called 2-Hydroxy-1,2-diphenylethanone benzaldehyde-lyase
rxn15008 | 2-hydroxy-1,2-diphenylethanone benzaldehyde-lyase (benzaldehyde-forming) | (S)-Benzoin <=> 2 Benzaldehyde | EC 4.1.2.38; dG'0 2.3 +/- 0.5 kcal/mol (eQuilibrator); KEGG R00027
rxn15009 | 2-hydroxy-1,2-diphenylethanone benzaldehyde-lyase (benzaldehyde-forming) | (R)-Benzoin <=> 2 Benzaldehyde | EC 4.1.2.38; dG'0 2.3 +/- 0.5 kcal/mol (eQuilibrator); KEGG R00027
rxn19226 | benzaldehyde lyase | Benzoin <=> 2 Benzaldehyde | EC 4.1.2.38; dG'0 2.3 +/- 0.5 kcal/mol (eQuilibrator); MetaCyc BENZOIN-ALDOLASE-RXN; also called 2-hydroxy-1,2-diphenylethanone benzaldehyde-lyase; 2-hydroxy-1,2-diphenylethanone benzaldehyde-lyase (benzaldehyde-forming); benzoin aldolase
rxn00787 | D-tagatose 1,6-bisphosphate D-glyceraldehyde-3-phosphate-lyase (glycerone-phosphate-forming) | D-Tagatose 1,6-biphosphate <=> Glycerone-phosphate + Glyceraldehyde3-phosphate | EC 4.1.2.40; dG'0 5.6 +/- 0.5 kcal/mol (openTECR); KEGG R01069; MetaCyc TAGAALDOL-RXN; Rhea 22948, 22949, 22950, 22951; also called D-Tagatose 1,6-bisphosphate triosephosphate lyase; D-tagatose-1,6-bisphosphate triosephosphate lyase; tagatose-bisphosphate aldolase
rxn30063 | Tagatose-bisphosphate aldolase | D-Tagatose 1,6-biphosphate <=> 2 H+ + Glycerone-phosphate + Glyceraldehyde3-phosphate | EC 4.1.2.40; BiGG TGBPA
rxn04025 | 3-hydroxy-3-(4-hydroxy-3-methoxyphenyl)propionyl-CoA:vanillin lyase (acetyl-CoA-forming) | 4-Hydroxy-3-methoxyphenyl-beta-hydroxypropionyl-CoA <=> Acetyl-CoA + Vanillin | EC 4.1.2.41; dG'0 0.4 +/- 0.3 kcal/mol (eQuilibrator); KEGG R05773; MetaCyc 4.1.2.41-RXN; Rhea 18725, 18726, 18727, 18728; also called (acetyl-CoA-forming); 3-hydroxy-3-(4-hydroxy-3-methoxyphenyl)propanoyl-CoA vanillin-lyase (acetyl-CoA-forming); 3-hydroxy-3-(4-hydroxy-3-methoxyphenyl)propionyl-CoA:vanillin lyase; vanillin synthase
rxn12677 | enoyl-coa hydratase/aldolase | H2O + Feruloyl-CoA <=> Acetyl-CoA + Vanillin | EC 4.1.2.41; dG'0 -0.2 +/- 0.5 kcal/mol (eQuilibrator); MetaCyc RXN-21004; Rhea 62412, 62413, 62414, 62415
rxn11729 | D-threonine acetaldehyde-lyase (glycine-forming) | D-Threonine <=> Glycine + Acetaldehyde | EC 4.1.2.42; dG'0 2.5 +/- 0.0 kcal/mol (openTECR); KEGG R08195; MetaCyc 4.1.2.42-RXN; Rhea 15257, 15258, 15259, 15260; also called D-TA; D-threonine aldolase; DTA; low specificity D-TA
rxn11730 | R08196 | D-Allothreonine <=> Glycine + Acetaldehyde | EC 4.1.2.42; dG'0 2.5 +/- 0.0 kcal/mol (openTECR); KEGG R08196; MetaCyc RXN-9702; Rhea 20073, 20074, 20075, 20076; also called D-TA; D-threonine acetaldehyde-lyase (glycine-forming); D-threonine aldolase; DTA
rxn03643 | D-arabino-hex-3-ulose-6-phosphate formaldehyde-lyase (D-ribulose-5-phosphate-forming) | Formaldehyde + D-Ribulose5-phosphate <=> D-arabino-6-Phospho-hex-3-ulose | EC 4.1.2.43; dG'0 -6.1 +/- 0.0 kcal/mol (openTECR); KEGG R05338; MetaCyc R10-RXN; Rhea 25201, 25202, 25203, 25204; also called 3-hexulose phosphate synthase; 3-hexulose-6-phosphate synthase; 3-hexulosephosphate synthase; D-arabino-3-Hexulose 6-phosphate formaldehyde-lyase
rxn16400 | 2,3-dihydro-2,3-dihydroxybenzoyl-CoA 3,4-didehydroadipyl-CoA semialdehyde-lyase (formate-forming) | Formate + H+ + 3,4-Didehydroadipyl-CoA semialdehyde => 2 H2O + 2,3-Dihydro-2,3-dihydroxybenzoyl-CoA | EC 4.1.2.44; KEGG R09556; Rhea 48308, 48309, 48310, 48311
rxn21355 | 2,3-dihydro-2,3-dihydroxybenzoyl-CoA 3,4-didehydroadipyl-CoA semialdehyde-lyase (formate-forming) | Formate + H+ + 3,4-dehydroadipyl-CoA semialdehyde => 2 H2O + 2,3-Dihydro-2,3-dihydroxybenzoyl-CoA | EC 4.1.2.44; MetaCyc RXN-11054; also called 2,3-dihydro-2,3-dihydroxybenzoyl-CoA lyase/hydrolase (deformylating); BoxC; benzoyl-CoA oxidation component C; benzoyl-CoA-dihydrodiol lyase
rxn03484 | (3E)-4-(2-hydroxyphenyl)-2-oxobut-3-enoate hydro-lyase | Pyruvate + Salicylaldehyde <=> H2O + trans-O-Hydroxybenzylidenepyruvate | EC 4.1.2.45, 4.2.1.-; dG'0 -2.1 +/- 0.5 kcal/mol (eQuilibrator); KEGG R05136; MetaCyc RXN-8615; Rhea 27389, 27390, 27391, 27392; also called 2'-hydroxybenzalpyruvate aldolase; NsaE; tHBPA hydratase-aldolase; trans-o-hydroxybenzylidenepyruvate hydratase-aldolase
rxn06861 | rxn06861 | Pyruvate + Salicylaldehyde <=> H2O + trans-O-Hydroxybenzylidenepyruvate | EC 4.1.2.45, 4.2.1.-; dG'0 -2.1 +/- 0.5 kcal/mol (eQuilibrator); KEGG R05136; MetaCyc RXN-8615; Rhea 27389, 27390, 27391, 27392; also called (3E)-4-(2-hydroxyphenyl)-2-oxobut-3-enoate hydro-lyase; 2'-hydroxybenzalpyruvate aldolase; NsaE; tHBPA hydratase-aldolase; obsolete duplicate of rxn03484, rxn33700, rxn33701
rxn33700 | - | H2O + trans-O-Hydroxybenzylidenepyruvate <=> Pyruvate + Salicylaldehyde | EC 4.1.2.45, 4.2.1.-; dG'0 2.1 +/- 0.5 kcal/mol (eQuilibrator); KEGG R05136; MetaCyc RXN-8615; Rhea 27389, 27390, 27391, 27392; also called (3E)-4-(2-hydroxyphenyl)-2-oxobut-3-enoate hydro-lyase; 2'-hydroxybenzalpyruvate aldolase; NsaE; tHBPA hydratase-aldolase; obsolete duplicate of rxn03484, rxn06861, rxn33701
rxn33701 | - | H2O + trans-O-Hydroxybenzylidenepyruvate <=> Pyruvate + Salicylaldehyde | EC 4.1.2.45, 4.2.1.-; dG'0 2.1 +/- 0.5 kcal/mol (eQuilibrator); KEGG R05136; MetaCyc RXN-8615; Rhea 27389, 27390, 27391, 27392; also called (3E)-4-(2-hydroxyphenyl)-2-oxobut-3-enoate hydro-lyase; 2'-hydroxybenzalpyruvate aldolase; NsaE; tHBPA hydratase-aldolase; obsolete duplicate of rxn03484, rxn06861, rxn33700
rxn01131 | Acetone-cyanohydrin acetone-lyase (cyanide-forming) | Acetone cyanhydrin <=> HCN + Acetone | EC 4.1.2.46; KEGG R01553; MetaCyc ACETONE-CYANHYDRIN-LYASE-RXN; Rhea 11932, 11933, 11934, 11935; also called 2-hydroxyisobutyronitrile acetone-lyase; 2-hydroxyisobutyronitrile acetone-lyase (cyanide-forming); Acetone-cyanohydrin acetone-lyase; acetone-cyanhydrin lyase [mis-spelt]
rxn16199 | (2R)-2-Hydroxy-2-methylbutanenitrile butan-2-one-lyase (cyanide forming) | HCN + MEK => (2R)-2-Hydroxy-2-methylbutanenitrile | EC 4.1.2.46; KEGG R09358; MetaCyc RXN-11733; Rhea 28170, 28171, 28172, 28173; also called (R)-HNL; (R)-hydroxynitrile lyase; (R)-oxynitrilase; LuHNL
rxn19028 | alpha-hydroxynitrile lyase | Acetone cyanhydrin <=> HCN + Acetone | EC 4.1.2.46; KEGG R01553; MetaCyc ACETONE-CYANHYDRIN-LYASE-RXN; Rhea 11932, 11933, 11934, 11935; also called 2-hydroxyisobutyronitrile acetone-lyase; 2-hydroxyisobutyronitrile acetone-lyase (cyanide-forming); Acetone-cyanohydrin acetone-lyase; Acetone-cyanohydrin acetone-lyase (cyanide-forming); obsolete duplicate of rxn01131, rxn27665
rxn22087 | (R)-oxynitrilase | HCN + MEK => (2R)-2-Hydroxy-2-methylbutanenitrile | EC 4.1.2.46; KEGG R09358; MetaCyc RXN-11733; Rhea 28170, 28171, 28172, 28173; also called (2R)-2-Hydroxy-2-methylbutanenitrile butan-2-one-lyase (cyanide forming); (2R)-2-hydroxy-2-methylbutanenitrile butan-2-one-lyase (cyanide forming); (R)-HNL; (R)-hydroxynitrile lyase; obsolete duplicate of rxn16199
rxn27665 | 2-hydroxyisobutyronitrile acetone-lyase (cyanide-forming) | Acetone cyanhydrin <=> HCN + Acetone | EC 4.1.2.46; KEGG R01553; MetaCyc ACETONE-CYANHYDRIN-LYASE-RXN; Rhea 11932, 11933, 11934, 11935; also called 2-hydroxyisobutyronitrile acetone-lyase; Acetone-cyanohydrin acetone-lyase; Acetone-cyanohydrin acetone-lyase (cyanide-forming); acetone-cyanhydrin lyase [mis-spelt]; obsolete duplicate of rxn01131, rxn19028
rxn16200 | (S)-Cyanohydrin lyase (cyanide forming) | H+ + (S)-Hydroxynitrile <=> HCN + RCHO | EC 4.1.2.47; KEGG R09359; not balanced as written (MI:R:-1|CI:-1)
rxn22085 | (S)-selective hydroxynitrile lyase | Aliphatic-S-hydroxynitriles <=> HCN + Aliphatic-aldehydes-or-ketones | EC 4.1.2.47; MetaCyc RXN-11731; also called (S)-HbHNL; (S)-MeHNL; (S)-cyanohydrin carbonyl-lyase (cyanide forming); (S)-cyanohydrin lyase (cyanide forming); not balanced as written (CPDFORMERROR)
rxn22086 | (S)-selective hydroxynitrile lyase | Aromatic-S-hydroxynitriles <=> HCN + Aryl-Aldehyde | EC 4.1.2.47; MetaCyc RXN-11732; also called (S)-HbHNL; (S)-MeHNL; (S)-cyanohydrin carbonyl-lyase (cyanide forming); (S)-cyanohydrin lyase (cyanide forming)
rxn04142 | L-Allothreonine acetaldehyde-lyase | L-Allothreonine <=> Glycine + Acetaldehyde | EC 4.1.2.48, 4.1.2.49, 4.1.2.5; dG'0 2.5 +/- 0.0 kcal/mol (openTECR); KEGG R06171; MetaCyc LTAA-RXN; BiGG THRA2i, THRA2r, THRLAD; Rhea 26209, 26210, 26211, 26212; also called L-allo-Threonine Aldolase; L-allo-threonine acetaldehyde-lyase (glycine-forming); L-allo-threonine aldolase; RXN0-5234
rxn38981 | RXN0-5234.m.chlamyexp.L-ALLO-THREONINE | L-Allothreonine <=> Glycine + Acetaldehyde | EC 4.1.2.48, 4.1.2.49, 4.1.2.5; dG'0 2.5 +/- 0.0 kcal/mol (openTECR); KEGG R06171; MetaCyc LTAA-RXN; BiGG THRA2i, THRA2r, THRLAD; Rhea 26209, 26210, 26211, 26212; also called L-Allothreonine acetaldehyde-lyase; L-allo-Threonine Aldolase; L-allo-threonine acetaldehyde-lyase (glycine-forming); L-allo-threonine aldolase; obsolete duplicate of rxn04142
rxn16806 | 7,8-dihydroneopterin 3'-triphosphate acetaldehyde-lyase (6-carboxy-5,6,7,8-tetrahydropterin and triphosphate-forming) | H2O + 7,8-Dihydroneopterin 3'-triphosphate <=> H+ + Acetaldehyde + Triphosphate + 6-Carboxy-5,6,7,8-tetrahydropterin | EC 4.1.2.50; KEGG R09959; MetaCyc RXN0-5507; Rhea 27966, 27967, 27968, 27969; also called 6-carboxytetrahydropterin synthase
rxn21750 | 2-keto-3-deoxy-L-galactonate aldolase | 2-keto-3-deoxy-L-galactonate <=> Pyruvate + L-Glycerose | EC 4.1.2.54; dG'0 4.4 +/- 0.0 kcal/mol (openTECR); KEGG R10550; MetaCyc RXN-11381; Rhea 38107, 38108, 38109, 38110; also called 2-dehydro-3-deoxy-L-galactonate L-glyceraldehyde-lyase (pyruvate-forming)
rxn40416 | 2-amino-4,5-dihydroxy-6-oxo-7-(phosphonooxy)heptanoate L-aspartate-4-semialdehyde-lyase (glycerone-phosphate-forming) | 2-Amino-4,5-dihydroxy-6-oxo-7-(phosphonooxy)heptanoate <=> Glycerone-phosphate + L-Aspartate4-semialdehyde | EC 4.1.2.56; KEGG R10673
rxn47115 | unnamed reaction | 2-amino-4,5-dihydroxy-6-one-heptanoate 7-phosphate <=> Glycerone-phosphate + L-Aspartate4-semialdehyde | EC 4.1.2.56; MetaCyc RXN-13865; Rhea 26313, 26314, 26315, 26316
rxn42916 | unnamed reaction | 6-deoxy-6-sulfo-D-fructose 1-phosphate <=> Glycerone-phosphate + 2-Hydroxy-3-oxopropane-1-sulfonate | EC 4.1.2.57; dG'0 3.4 +/- 0.3 kcal/mol (eQuilibrator); MetaCyc RXN-15298
rxn40610 | unnamed reaction | 2-dehydro-3,6-dideoxy-6-sulfo-D-gluconate <=> Pyruvate + (2S)-2-hydroxy-3-oxopropane 1-sulfonate | EC 4.1.2.58; dG'0 3.1 +/- 0.3 kcal/mol (eQuilibrator); MetaCyc RXN-17098; Rhea 47924, 47925, 47926, 47927
rxn41024 | unnamed reaction | Dihydroneopterin phosphate <=> 6-hydroxymethyl dihydropterin + glycolaldehyde phosphate | EC 4.1.2.59; MetaCyc RXN-18378; Rhea 51016, 51017, 51018, 51019
rxn48219 | unnamed reaction | 7,8-Dihydroneopterin 3'-triphosphate <=> 6-hydroxymethyl dihydropterin + glycolaldehyde triphosphate | EC 4.1.2.60; MetaCyc RXN-18377; Rhea 52772, 52773, 52774, 52775